Automatic matches of the figure's words to Homo sapiens gene names (unchecked): KIT, FTO, HAND1, SH3BP2, BRD4, FOXF1, HIC1, ETV1, BIRC5, MITF, CTCF

Caption: Gene and epigenetic regulations of KIT expression in GIST. KIT extracellular segment contains five immunoglobulin-like structural domains (D1-D5), D1-D2-D3 are stem cell factor (SCF) binding regions, and D4-D5 are important units for KIT dimer formation. In the absence of ligand stimulation, two adjacent KIT protein D4 structures remain independent due to charge repulsion. KIT mutations usually arise in the extracellular domains (exon 9), the juxtamembrane domain (exon 11) and in the kinase I and II domains (exons 13 and 17). The SCF binding to KIT and then changes the conformation of KIT and promote its dimerization, thereby activating tyrosine kinase activity in the intracellular segment by recruiting and phosphorylating substrates, thus forming signal transduction. But once KIT mutated, it disrupts its self-inhibition mechanism, resulting in continuous activation of signaling pathways such as Ras-Erk within the cell. FOXF1, ETV1 and HIC1 together form the core TF network in GIST binding enhancer and/or promoter and then promoting KIT expression. BRD4 (function as “readers”), HAND1 and BRAX1 positive regulate the core TF network. Transcription factor MITF and BIRC5 promote KIT transcription. MiRNA-20a, miRNA-17–92, miRNA200b-3p, miRNA-494, miRNA-148-3p are tumor suppressors downregulate KIT transcription and the majority of them directly bind to the 3’-UTR domain of relevant mRNA; the first three mentioned miRNAs can inhibit ETV1 mRNA levels, miRNA-494 can inhibit BIRC5 expression suggesting a negative feedback mechanism. SH3BP2 promotes the expression of mutant KIT by up-regulation of the expression of MITF and ETV1. FTO, functions as a “eraser”, promoting m6A demethylation increases the expression of KIT. Normal KIT chromosomal has CTCF insulator creating a topological boundary. Once CTCF insulator displaced by DNA methylation, allowing the super-enhancer to contact and induce KIT
Paper: KIT mutations and expression: current knowledge and new insights for overcoming IM resistance in GIST. Shishan Zhou, et al. Cell Commun Signal. 2024;22(NA). PMC10898159, F1
Pathway figure: Gene and epigenetic regulations of KIT expression in GIST
